Relations between molecules in a Homo sapiens pathway from INOH.
These relations were computed from reaction records, so a cited paper may support only one of the underlying steps. Where INOH names a whole class, such as kinases, every member is listed, tested or not.

- MAP2K2 changes the state of MAPK13 [PMID 11460167, 12217523, 12620219, 14665666].
- MAP2K3 changes the state of MAPK13 [PMID 9790884, 10066767, 10201954, 11460167, 12217523, 12620219 and 23 more]; MAPK14 [PMID 7535770, 7592586, 7693711, 7839144, 7914033, 7997261 and 397 more].
- MAP2K4 changes the state of MAPK13 [PMID 11460167, 12217523, 12620219, 14665666]; MAPK14 [PMID 7592586, 7693711, 7839144, 7914033, 7997261, 8622669 and 374 more].
- MAP2K6 changes the state of MAPK14 [PMID 7535770, 7592586, 7693711, 7839144, 7914033, 7997261 and 403 more].
- MAP2K1 controls phosphorylation of MAPK11, MAPK12, MAPK13 [PMID 11460167, 12217523, 12620219, 14665666]; MAPK14 [PMID 7592586, 7693711, 7839144, 7914033, 7997261, 8622669 and 21 more].
- Each of MAP2K2, MAP2K5, MAP2K7 controls phosphorylation of MAPK11, MAPK12, MAPK13, MAPK14 [PMID 11460167, 12217523, 12620219, 14665666].
- MAP2K3 controls phosphorylation of MAPK11 [PMID 7535770, 7592586, 8622669, 8636072, 8798750, 9169478 and 28 more]; MAPK12 [PMID 9790884, 11238375, 11460167, 12217523, 12620219, 14665666 and 3 more]; MAPK13 [PMID 9790884, 10066767, 10201954, 11460167, 12217523, 12620219 and 23 more]; MAPK14 [PMID 7535770, 7592586, 7693711, 7839144, 7914033, 7997261 and 397 more].
- MAP2K4 controls phosphorylation of MAPK11, MAPK12, MAPK13 [PMID 11460167, 12217523, 12620219, 14665666]; MAPK14 [PMID 7592586, 7693711, 7839144, 7914033, 7997261, 8622669 and 374 more].
- MAP2K6 controls phosphorylation of MAPK11 [PMID 7535770, 7592586, 7693711, 8622669, 8633070, 8636072 and 35 more]; MAPK12 [PMID 7693711, 8633070, 8663524, 9430721, 9790884, 10066767 and 39 more]; MAPK13 [PMID 7693711, 8633070, 8663524, 9430721, 10066767, 10201954 and 28 more]; MAPK14 [PMID 7535770, 7592586, 7693711, 7839144, 7914033, 7997261 and 403 more].
- MAPK11 controls phosphorylation of ATF2 [PMID 7535770, 7737129, 7737130, 7824938, 7839144, 10085140 and 80 more].
- MAPK12 controls phosphorylation of ATF2 [PMID 7535770, 7737129, 7737130, 7824938, 9317150, 9670022 and 70 more].
- MAPK13 controls phosphorylation of ATF2 [PMID 11274345, 12700180, 14665666, 16644098].
- MAPK14 controls phosphorylation of ATF2 [PMID 7535770, 7737129, 7737130, 7824938, 7839144, 9763608 and 84 more].

Genes (12): ATF2, MAP2K1, MAP2K2, MAP2K3, MAP2K4, MAP2K5, MAP2K6, MAP2K7, MAPK11, MAPK12, MAPK13, MAPK14

Pathway: p38 cascade ( Toll-like receptor signaling pathway (p38 cascade) )